Inhibitory Effect and Mechanism of Hexanal on the Maturation of Peach-Shaped Phallus impudicus
Inhibitory Effect and Mechanism of Hexanal on the Maturation of Peach-Shaped Phallus impudicus. Hong He, et al. J Fungi (Basel). 2025 Feb;11(2). PMC11856996, F3

Schematic diagram of phosphatidylinositol signaling pathway (A) and cell wall integrity MAPK pathway (B)

Candidate Homo sapiens genes, from OCR of the figure and alias matching: HP, PTEN, PI3, ROM1, C2, MIB1
